CFL1: innate immunity interactions
Curated in InnateDB. Organism: Homo sapiens.

- CFL1 interacts with ACTB (physical association). two hybrid, PMID 25416956
- CFL1 interacts with ACTG1 (physical association). two hybrid, PMID 25416956
- Complex of 6 interactors (physical association). anti bait coimmunoprecipitation, eosinophil, PMID 21525390
- EED interacts with CFL1 (physical association). anti bait coimmunoprecipitation, epithelial cell, prostate gland, PMID 24457600; affinity chromatography technology, PMID 24457600
- IL7R interacts with CFL1 (physical association). anti bait coimmunoprecipitation, CD4-positive helper T cell, PMID 20167604
- ISG15 interacts with CFL1 (physical association). affinity chromatography technology, PMID 16815975; affinity chromatography technology, PMID 16009940; coimmunoprecipitation, epithelial cell, cervical cancer cell line, PMID 16009940
- RAD21 interacts with CFL1 (physical association). two hybrid, PMID 22145905